Fanconi Anemia Pathway in DNA repair

Organism: Gallus gallus
Source: Reactome R-GGA-351465; GO: DNA repair (GO:0006281)

Fanconi anemia (FA) is a rare human hereditary disorder characterized by bone marrow failure, compromised genomic stability and increased incidence of cancer, due to mutation in any of thirteen genes. The protein products of these genes are involved in DNA repair processes, though the roles for many of them remain to be defined. Three reactions that have been directly characterized in chicken cells, phosphorylation of FANCG, deubiquitination of FANCD2 (BRCA2), and the function of FANCJ (BRIP1) as a helicase, are annotated here.

Part of: DNA repair

Steps, following the curated links (steps without a link are placed after those that make their inputs):

Step 1. Deubiquitination of FancD2
Equation: monoubiquitinated FancD2 => Ubiquitin + FancD2
Compartment: nucleoplasm
Enzyme or catalyst: USP1 (RCJMB04_19b7), cysteine-type deubiquitinase activity (EC 3.4.19.12)
Mono-ubiquitination of FANCD2 promotes DNA repair. This modification is necessary for chromatin accumulation of FANCD2. USP1, a protease that removes mono-ubiquitin from FANCD2, was initially thought to reverse the DNA damage role of these repair factors. However, while USP1 ablation increases FANCD2 and PCNA mono-ubiquitination, it also unexpectedly results in an increase in sensitivity to DNA crosslinkers. This defective DNA repair correlates with constitutively chromatin bound and mono-ubiquitinated FANCD2, indicating that efficient DNA crosslink repair requires FANCD2 deubiquitination. Unlike in mammalian cells, accumulation of FANCD2 monoubiquitination in chicken cells upon DNA damage is not dependent on USP1 autocleavage.
Where:
  monoubiquitinated FancD2 = complex of Ubiquitin, FancD2
  Ubiquitin = any of ubiquitin (RPS27A), ubiquitin (UBA52), ubiquitin (UBB 1), ubiquitin (UBB 2), ubiquitin (UBB 3), ubiquitin (UBB 4)
References, PMID: 18082605

Step 2. Monoubiquitination of FancD2
Equation: Ubiquitin + FancD2 => monoubiquitinated FancD2
Compartment: nucleoplasm
Enzyme or catalyst: FancL, ubiquitin-protein transferase activity (EC 6.3.2.19)
Fanconi anemia (FA) is a rare hereditary disorder characterized by bone marrow failure, compromised genomic stability and increased incidence of cancer. Thirteen complementation groups and genes have been identified, but the exact mechanistic function of many FA proteins remains unclear. FANCD1 is identified as the breast cancer susceptibility protein BRCA2 that is a key regulator of RAD5, having a central role in DNA repair mediated by homologous recombination . FANCD2 becomes monoubiquitinated at K563 in a reaction dependent on the FANCL-E3 ligase domain and localizes to subnuclear foci containing chromatin-associated BRCA1 and RAD51. This event is dependent on the functional FA core complex comprised of eight FA proteins (FANC A/B/C/E/F/G/L/M). Although BRCA2 is not required for ubiquitination, mono-ubiquitinated FANCD2,promotes IR-induced BRCA2 focus formation. Colocalization of FANCD2 and BRCA1along with RAD51 occurs during S phase, in response to double stranded breaks (DSBs) or exposure to drugs like mitomycin C (MMC) that induce DNA interstrand cross links (ICL). Thus the process of monoubiquitination of FANCD2 is an important event that connects the FA phenotype and HR pathways.
References, PMID: 12086603, 12531392, 12442171, 11239454
Leads to: step 3

Step 3. BRIP1 (FANCJ) helicase functions in direct unwinding of DNA
Equation: Replication Fork + 3' ends of DNA double strand break => DNA repair intermediates
Compartment: nucleoplasm
Enzyme or catalyst: Protein FACJ (BRIP1), DNA helicase activity (EC 3.6.4.12)
BRIP1, a DNA helicase also known as FANCJ, provides evidence that the Fanconi anemia repair pathway may involve unwinding of DNA. BRIP1 interacts with BRCA1 through the two BRCT repeats at the C terminus of BRCA1. This interaction may contribute to the BRCA1 role in repair of double stranded breaks as well as execution of the G2/M checkpoint following DNA damage. However, unlike human BRIP1, chicken BRIP1 lacks the conserved Ser-X-X-Phe motif in its C-terminus that is thought to be crucial for BRCA1 interaction. The deleterious effects of a Walker A box K52R mutation indicates that ATPase activity is essential for chicken BRIP1 function. A BRIP1-FANCC double mutant has additive effects on sensitivity towards cisplastin, indicating their simultaneous involvement in DNA cross link repair pathways. Since BRIP1 mutant cells are proficient for ubiquitination of FANCD2 (unlike FANCC mutants), BRIP1 has a function that is independent of BRCA1 and FANCC, and downstream of FANCD2 activation.
References, PMID: 16116421

Step 4. Monoubiquitination of FANCI
Equation: Ubiquitin + FANCI, Fanconi anemia complementation group I => monoubiquitinated FANCI
Compartment: nucleoplasm
FA protein FANCI has been identified as an ATM/ATR kinase substrate required for cellular resistance to mitomycin C. FANCI shares sequence similarity with FANCD2, likely evolving from a common ancestral gene. The FANCI protein associates with FANCD2 and, together, as the FANCI FANCD2 (ID) complex, localize to chromatin in response to DNA damage. FANCD2-FANCI interdependent monoubiquitination is important for the maintenance of ubiquitin on the other, indicating the existence of a dual ubiquitin-locking mechanism required for ID complex function and hence DNA repair.
Where:
  monoubiquitinated FANCI = complex of Ubiquitin, FANCI, Fanconi anemia complementation group I
References, PMID: 17452773, 17412408, 17460694

Step 5. Phosphorylation of FANCG at S7
Equation: FANCG, Fanconi anemia group G protein + ATP => phospho-FANCG, Fanconi anemia group G protein + ADP
Compartment: nucleoplasm
Enzyme or catalyst: ATR (Unknown), protein serine/threonine kinase activity (EC 2.7.11.-)
Chicken DT40 cells lacking FANCG (one of the proteins of the FA nuclear core complex) not only have decreased HR capacity for repairing enzymatically-induced, site-specific chromosomal DSBs but also elevated IR induced chromosomal aberrations in cells in late S and G2 phases. ATR (CHK1) catalyzes the phosphorylation of FANCG on serine 7. This reaction is essential for the direct FANCD2 BRCA2 interaction, as well as for the interactions of FANCG with BRCA2, XRCC3 and FANCD2. FANCG may have functions in parallel with BRCA2 or RAD51 paralogs in HR.
Where:
  phospho-FANCG, Fanconi anemia group G protein: with O-phospho-L-serine at 7
References, PMID: 18212739, 12861027

Members (10): BRIP1, FANCD2, FANCG, FANCI, FANCL, RCJMB04_19b7, RPS27A, UBA52, UBB, Unknown